MNXR108684: 4-methylumbelliferyl-acetate acylhydrolase

Reaction: H(+) + acetate + 4-methylumbelliferone = 4-methylumbelliferyl acetate + H2O
Mass and charge balanced.
Compounds:
- H(+) (MNXM1; mnx:PROTON), H, charge 1, SMILES [H+]
- acetate (MNXM26; chebi:30089), C2H3O2, charge -1, SMILES CC(=O)[O-]
- 4-methylumbelliferone (MNXM3866; chebi:17224), C10H8O3, charge 0, SMILES CC1=CC(=O)OC2=C1C=CC(O)=C2
- 4-methylumbelliferyl acetate (MNXM4371; chebi:17763), C12H10O4, charge 0, SMILES CC(=O)OC1=CC2=C(C=C1)C(C)=CC(=O)O2
- H2O (WATER; mnx:WATER), H2O, charge 0, SMILES [H]O[H]
EC numbers: 3.1.1.1 (carboxylesterase); 3.1.1.56 (methylumbelliferyl-acetate deacetylase)

The same reaction in each source database:
- KEGG R04141 (4-methylumbelliferyl-acetate acylhydrolase): 4-Methylumbelliferyl acetate + H2O <=> 4-Methylumbelliferone + Acetate
- MetaCyc 3.1.1.56-RXN: 4-methylumbelliferyl acetate + H2O => H+ + acetate + 4-methylumbelliferone
- Rhea 12208: 4-methylumbelliferyl acetate + H2O = 4-methylumbelliferone + acetate + H(+)
- SABIO-RK 3862: H2O + 4-Methylumbelliferyl acetate = Acetate + 4-Methylumbelliferone
- ModelSEED rxn02892 (4-Methylumbelliferyl-acetate acylhydrolase; 4-methylumbelliferyl-acetate acylhydrolase; R04141; esterase D; methylumbelliferyl-acetate deacetylase): H2O + 4-Methylumbelliferyl acetate = Acetate + H+ + Hymecromone
